reln (ZFIN:ZDB-GENE-020822-1)
GO-CAM causal activity model. Organism: Danio rerio.

Annotated activities:
- reln acts causally upstream of or within cerebellar Purkinje cell layer morphogenesis [mutant phenotype: PMID 31323192]